Caption: Biosynthetic pathway for anthocyanin and proanthocyanidin. Abbreviations for enzymes involved in the flavonoid pathway towards the synthesis of proanthocyanidin are as follows. CHS: chalcone synthase; CHI: chalcone isomerase; FS: flavone synthase; F3H: flavanone-3-hydroxylase; F′3H: flavonoid 3′ hydroxylase; F3′5′H: flavonoid 3′5′ hydroxylase; FLS: flavonoid synthase; UGT: UDP-dependent glucosyltransferase; RT: rhamnosyl transferase; DFR: dihydroflavonol 4-reductase; ANS: anthocyanidin synthase; ANR: anthocyanidin reductase; LAR: leucoanthocyanidin reductase; OMT: O-methyltransferase; GST: glutathione S transferase; MATE: multidrug and toxic compound extrusion-type transporter; AHA10: plasma membrane H+-ATPase; CE: condensing enzyme; and LAC: laccase-like flavonoid oxidase, ?: unknown. This figure was prepared with information obtained from Kleindt et al. [] and Zhao et al. [].
Paper: The Occurrence, Biosynthesis, and Molecular Structure of Proanthocyanidins and Their Effects on Legume Forage Protein Precipitation, Digestion and Absorption in the Ruminant Digestive Tract. Arjan Jonker, et al. Int J Mol Sci. 2017 May;18(5):1105. PMC5455013, F1
Pathway figure: Biosynthetic pathway for anthocyanin and proanthocyanidin
